superpathway of aromatic compound degradation via 2-hydroxypentadienoate

Source: MetaCyc pathway diagram

Identifier: PWY-6954

Processes:
1. (R)-4-hydroxymandelate => (S)-4-hydroxymandelate
   catalysed by: MdlA; MdlA (needs or is activated by Ni2+, Mg2+, Co2+, Mn2+) (inhibited by diphosphate, phosphate, fluoride, EDTA)
2. (S)-4-hydroxymandelate + an electron-transfer quinone => 2-(4-hydroxyphenyl)-2-oxoacetate + an electron-transfer quinol
   catalysed by: MdlB [membrane]; MdlB
3. H+ + 2-(4-hydroxyphenyl)-2-oxoacetate => CO2 + 4-hydroxybenzaldehyde
   catalysed by: MdlC; benzoylformate decarboxylase
4. 4-hydroxybenzaldehyde + H2O + NADP+ => NADPH + 4-hydroxybenzoate + 2 H+
   catalysed by: MdlD; NADP+-benzaldehyde dehydrogenase (needs or is activated by K+, ammonium, Rb+) (inhibited by p-hydroxymercuribenzoate, N-ethylmaleimide); PchA
5. 4-hydroxybenzaldehyde + H2O + NAD+ => NADH + 4-hydroxybenzoate + 2 H+
   catalysed by: 4-hydroxybenzoate dehydrogenase; 4-hydroxybenzaldehyde dehydrogenase
6. 4-hydroxybenzoate + H+ + O2 + NADPH => NADP+ + protocatechuate + H2O
   catalysed by: 4-hydroxybenzoate hydroxylase; PobA (needs or is activated by FAD) (inhibited by iodoacetate, p-hydroxymercuribenzoate, protocatechuate, benzoate, 4-fluorobenzoate, 4-aminobenzoate, salicylate, 3-hydroxybenzoate); PobA; 4-hydroxybenzoate 3-monooxygenase; PobA (needs or is activated by FAD) (inhibited by 4-coumarate, chloride, 4-hydroxybenzaldehyde, iodide, 4-aminobenzoate)
7. L-quinate + a quinone => 3-dehydroquinate + a quinol
   catalysed by: QuiA [membrane]; quinate dehydrogenase [membrane]
8. 3-dehydroquinate <=> 3-dehydroshikimate + H2O
   catalysed by: periplasmic dehydroquinate dehydratase; pentafunctional AROM polypeptide; shikimate dehydrogenase [chloroplast]; AroQ; QsuC; AroD (inhibited by diethylpyrocarbonate, 3-dehydroquinate, sodium tetrahydridoborate, chloride, acetate, succinate); QuiB; AroC; AroD
9. shikimate + a quinone => 3-dehydroshikimate + a quinol
   catalysed by: QuiA [membrane]
10. 3-dehydroshikimate => H2O + protocatechuate
   catalysed by: QsuB; QuiC; NCU06024; AsbF (needs or is activated by Mn2+) (inhibited by Zn2+); dehydroshikimate dehydratase
11. protocatechuate + O2 => 5CHMS + H+
   catalysed by: PraA (needs or is activated by Fe2+) (inhibited by nitrilotriacetate, EDTA)
12. 5CHMS + H+ => HMS + CO2
   catalysed by: PraH
13. H+ + NADH + O2 + naphthalene => (1R,2S)-1,2-dihydronaphthalene-1,2-diol + NAD+
   catalysed by: nitroarene dioxygenase complex (nitroarene dioxygenase complex ferredoxin reductase component, nitroarene dioxygenase complex ferredoxin component, nitroarene dioxygenase complex oxygenase component α subunit, nitroarene dioxygenase complex oxygenase component β subunit); chlorobenzene dioxygenase (chlorobenzene dioxygenase terminal oxidase small subunit, chlorobenzene dioxygenase terminal oxidass ferredoxin subunit, chlorobenzene dioxygenase terminal oxidase large subunit, chlorobenzene dioxygenase terminal oxidase ferredoxin reductase subunit); naphthalene 1,2-dioxygenase complex (NdoB, NdoC, NdoR, NdoA); NDO (naphthalene 1,2-dioxygenase complex oxygenase component α subunit, naphthalene 1,2-dioxygenase complex ferredoxin reductase component, naphthalene 1,2-dioxygenase complex ferredoxin component, naphthalene 1,2-dioxygenase complex oxygenase component β subunit)
14. NAD+ + (1R,2S)-1,2-dihydronaphthalene-1,2-diol => NADH + naphthalene-1,2-diol + H+
   catalysed by: NahB (inhibited by EDTA, 2,2'-dipyridyl, p-chloromercuribenzoate, 8-hydroxyquinoline)
15. O2 + naphthalene-1,2-diol => 2-hydroxychromene-2-carboxylate + H+
   catalysed by: NahC (inhibited by Hg2+, Cu2+, Co2+, Fe3+, 4-methylcatechol, 2,2'-dipyridyl, 1,2-naphthoquinone, 8-hydroxyquinoline, bathophenanthroline sulfonate, o-phenanthroline, 3-methylcatechol)
16. 2-hydroxychromene-2-carboxylate => trans-O-hydroxybenzylidenepyruvate
   catalysed by: NahD
17. trans-O-hydroxybenzylidenepyruvate + H2O => salicylaldehyde + pyruvate
   catalysed by: NahE
18. H2O + salicylaldehyde + NAD+ => salicylate + NADH + 2 H+
   catalysed by: NahF
19. (R)-mandelate => (S)-mandelate
   catalysed by: MdlA (inhibited by α-phenylglycidate)
20. A + (S)-mandelate => phenylglyoxylate + A(H2)
   catalysed by: MdlB [membrane]
21. H+ + phenylglyoxylate => benzaldehyde + CO2
   catalysed by: MdlC
22. NADP+ + benzaldehyde + H2O => 2 H+ + NADPH + benzoate
   catalysed by: MdlD
23. benzaldehyde + NAD+ + H2O => 2 H+ + benzoate + NADH
   catalysed by: benzaldehyde dehydrogenase / benzaldehyde oxidase (inhibited by Cu2+); 4-hydroxybenzaldehyde dehydrogenase; NtnC; benzaldehyde dehydrogenase (inhibited by benzaldehyde [mitochondrion]); XylC
24. 2 H+ + NADH + O2 + salicylate => catechol + H2O + NAD+ + CO2
   catalysed by: SalA; NahG; NahW; salicylate monooxygenase
25. NADH + O2 + benzoate + H+ => NAD+ + 3,5-cyclohexadiene-1,2-diol-1-carboxylate
   catalysed by: benzoate 1,2-dioxygenase (BenB, BenC, BenA); benzoate 1,2-dioxygenase (XylY, XylX, XylZ)
26. 3,5-cyclohexadiene-1,2-diol-1-carboxylate + NAD+ => catechol + CO2 + NADH
   catalysed by: XylL; BenD
27. trp + O2 => N-formylkynurenine
   catalysed by: IDO; KynA; tryptophan dioxygenase (needs or is activated by L-ascorbate, heme b) (inhibited by hydrogen cyanide, 3-hydroxy-L-kynurenine, actinomycin D, 3-hydroxyanthranilate); AcmG; tryptophan 2,3-dioxygenase; tryptophan dioxygenase (needs or is activated by heme b, Cu2+) (inhibited by hydrogen cyanide, CO); tryptophan dioxygenase (needs or is activated by heme b, α-methyltryptophan) (inhibited by hydrogen cyanide, indole, 5-hydroxy-L-tryptophan, tryptamine, indole-3-propanoate, CO, azide, hydroxylamine)
28. N-formylkynurenine + H2O => L-kynurenine + formate + H+
   catalysed by: arylformamidase; kynurenine formamidase I (inhibited by Ag+, dithionite, sulfite, fluoride, Zn2+, Hg2+, arsenate, Cu2+); AcmF; kynurenine formamidase II (inhibited by dithionite, sulfite, Zn2+, Ag+, fluoride, Hg2+, arsenate, Cu2+); KynB (inhibited by EDTA)
29. L-kynurenine + H2O => anthranilate + ala + H+
   catalysed by: kynureninase; Kyn
30. O2 + 3 H+ + anthranilate + NAD(P)H => CO2 + catechol + ammonium + NAD(P)+
   catalysed by: anthranilate dioxygenase; anthranilate dioxygenase (AntC, AntA, AntB); anthranilate dioxygenase (anthranilate dioxygenase reductase component, anthranilate dioxygenase oxygenase component large subunit, anthranilate dioxygenase oxygenase componentsmall subunit, anthranilate dioxygenase ferredoxin component)
31. catechol + O2 => H+ + HMS
   catalysed by: XylE; pyrogallol dioxygenase / catechol dioxygenase; catechol 2,3-dioxygenase
32. NAD+ + H2O + HMS => NADH + (2Z,4E)-2-hydroxyhexa-2,4-dienedioate + 2 H+
   catalysed by: XylG; 2-hydroxymuconate 6-semialdehyde dehydrogenase (inhibited by Zn2+, iodoacetate, Cu2+, Hg2+, N-ethylmaleimide, p-chloromercuribenzoate); PraB
33. (2Z,4E)-2-hydroxyhexa-2,4-dienedioate <=> (3E)-2-oxohex-3-enedioate
   catalysed by: CnbG; XylH; PraC; 4-oxalocrotonate tautomerase (inhibited by Mn2+, 2-oxovalerate, oxaloacetate, p-chloromercuribenzoate, 2-oxopent-4-enoate, Mg2+, Zn2+, tiron, K+, Ca2+, iodoacetate)
34. (3E)-2-oxohex-3-enedioate + H+ => CO2 + (2Z)-2-hydroxypenta-2,4-dienoate
   catalysed by: 2-oxo-3-hexenedioate decarboxylase (needs or is activated by Mg2+) (inhibited by Co2+, Fe2+, p-chloromercuribenzoate, tiron, N-ethylmaleimide, ferricyanide, iodoacetate, Mn2+); PraD; NbaG; CnbF; AmnE (needs or is activated by Mg2+, Mn2+) (inhibited by Cu2+, Fe2+, Fe3+, Ag+); XylI
35. H2O + HMS => formate + H+ + (2Z)-2-hydroxypenta-2,4-dienoate
   catalysed by: XylF
36. NADH + O2 + toluene + H+ => NAD+ + (1S,2R)-3-methylcyclohexa-3,5-diene-1,2-diol
   catalysed by: toluene 1,2-dioxygenase (TodB, TodA, toluene dioxygenase iron-sulfur protein α subunit, toluene dioxygenase iron-sulfur protein β subunit) (needs or is activated by FAD) (inhibited by p-chloromercuribenzoate)
37. NAD+ + (1S,2R)-3-methylcyclohexa-3,5-diene-1,2-diol => H+ + NADH + 3-methylcatechol
   catalysed by: TodD
38. 3-methylcatechol + O2 => H+ + (2Z,4E)-2-hydroxy-5-methyl-6-oxohexa-2,4-dienoate
   catalysed by: TodE; TomB; TbuE; 3-methylcatechol 2,3-dioxygenase
39. H2O + (2Z,4E)-2-hydroxy-5-methyl-6-oxohexa-2,4-dienoate => (2Z)-2-hydroxypenta-2,4-dienoate + H+ + acetate
   catalysed by: TodF; 2-hydroxy-6-oxohepta-2,4-dienoate hydrolase; 2-hydroxymuconate semialdehyde hydrolase
40. H2O + (2Z)-2-hydroxypenta-2,4-dienoate => (S)-4-hydroxy-2-oxopentanoate
   catalysed by: CnbE; MhpD (needs or is activated by Mn2+) (inhibited by oxalate); 2-oxopent-4-enoate hydratase; XylJ; TodG; AhdF (needs or is activated by Mg2+) (inhibited by Hg2+)
41. (S)-4-hydroxy-2-oxopentanoate <=> acetaldehyde + pyruvate
   catalysed by: DmpG (needs or is activated by Mn2+) (inhibited by NADH, Zn2+); XylK; TodH; CmtG; MhpE; 4-hydroxy-2-oxovalerate aldolase
42. NAD+ + acetaldehyde + coenzyme A <=> H+ + NADH + acetyl-CoA
   catalysed by: MhpF; 133318 [chloroplast]; DmpF; TodI; AdhE; acetaldehyde dehydrogenase; AdhE (needs or is activated by NAD+, 3-pyridinecarboxaldehyde adenine dinucleotide, Fe2+, a thiol) (inhibited by guaiacol, benzaldehyde, AMP, ADP-D-ribose); aldehyde dehydrogenase; CmtH; EutE
